Cadmium Chloride (part 17 of 32)
Homo sapiens, Comparative Toxicogenomics Database, MeSH D019256

- [Cadmium Chloride results in increased abundance of Cadmium] which results in increased expression of MRPL23 mRNA (PMID 35301059)
- [Cadmium Chloride results in increased abundance of Cadmium] which results in increased expression of MRPL30 mRNA (PMID 35301059)
- [Cadmium Chloride results in increased abundance of Cadmium] which results in increased expression of MRPL38 mRNA (PMID 35301059)
- [Cadmium Chloride results in increased abundance of Cadmium] which results in increased expression of MRPL49 mRNA (PMID 35301059)
- [Cadmium Chloride results in increased abundance of Cadmium] which results in increased expression of MRPL51 mRNA (PMID 35301059)
- [Cadmium Chloride results in increased abundance of Cadmium] which results in increased expression of MRPS18C mRNA (PMID 35301059)
- [Cadmium Chloride results in increased abundance of Cadmium] which results in increased expression of MRPS23 mRNA (PMID 35301059)
- [Cadmium Chloride results in increased abundance of Cadmium] which results in increased expression of MRPS27 mRNA (PMID 35301059)
- [Cadmium Chloride results in increased abundance of Cadmium] which results in decreased expression of MRTFA mRNA (PMID 35301059)
- [Cadmium Chloride results in increased abundance of Cadmium] which results in decreased expression of MRTFB mRNA (PMID 35301059)
- [Cadmium Chloride results in increased abundance of Cadmium] which results in decreased expression of MS4A5 mRNA (PMID 35301059)
- [Cadmium Chloride results in increased abundance of Cadmium] which results in decreased expression of MS4A6A mRNA (PMID 35301059)
- Acetylcysteine affects the reaction [Cadmium Chloride results in decreased expression of MSH2 protein] (PMID 28690196)
- Decitabine inhibits the reaction [Cadmium Chloride results in decreased expression of MSH2 mRNA] (PMID 22112500)
- Decitabine inhibits the reaction [Cadmium Chloride results in decreased expression of MSH2 protein] (PMID 22112500)
- [sodium arsenite co-treated with Cadmium Chloride co-treated with chromic oxide co-treated with chromous chloride co-treated with lead acetate] results in decreased expression of MSH2 mRNA (PMID 12634122)
- Acetylcysteine inhibits the reaction [Cadmium Chloride results in decreased expression of MSH6 protein] (PMID 28690196)
- [Cadmium Chloride results in increased abundance of Cadmium] which results in increased expression of MSI2 mRNA (PMID 35301059)
- [Cadmium Chloride results in increased abundance of Cadmium] which results in increased expression of MSRA mRNA (PMID 35301059)
- [Cadmium Chloride results in increased abundance of Cadmium] which results in increased expression of MSRB2 mRNA (PMID 35301059)
- [Cadmium Chloride co-treated with sodium arsenite] results in increased expression of MT1A mRNA (PMID 26472158)
- [Cadmium Chloride results in increased abundance of Cadmium] which results in increased expression of MT1A mRNA (PMID 31738976, 35301059)
- MT1A protein results in decreased susceptibility to Cadmium Chloride (PMID 11878821)
- NF2 protein affects the reaction [Cadmium Chloride results in increased expression of MT1A mRNA] (PMID 35027733)
- XMU-MP-1 promotes the reaction [Cadmium Chloride results in increased expression of MT1A mRNA] (PMID 35027733)
- [Cadmium Chloride results in increased abundance of Cadmium] which results in increased expression of MT1B mRNA (PMID 31738976, 35301059)
- [Cadmium Chloride results in increased abundance of Cadmium] which results in increased expression of MT1E mRNA (PMID 29741670, 31738976, 35301059)
- Acetylcysteine inhibits the reaction [[Cadmium Chloride co-treated with sodium arsenite] results in increased expression of MT1F mRNA] (PMID 29408318)
- [Cadmium Chloride co-treated with sodium arsenite] results in increased expression of MT1F mRNA (PMID 26472158, 29408318)
- [Cadmium Chloride results in increased abundance of Cadmium] which results in increased expression of MT1F mRNA (PMID 29741670, 31738976, 35301059)
- XMU-MP-1 promotes the reaction [Cadmium Chloride results in increased expression of MT1F mRNA] (PMID 35027733)
- Acetylcysteine inhibits the reaction [[Cadmium Chloride co-treated with sodium arsenite] results in increased expression of MT1G mRNA] (PMID 29408318)
- [Cadmium Chloride co-treated with sodium arsenite] results in increased expression of MT1G mRNA (PMID 26472158, 29408318)
- [Cadmium Chloride results in increased abundance of Cadmium] which results in increased expression of MT1G mRNA (PMID 29741670, 31738976, 35301059)
- [Cadmium Chloride results in increased abundance of Cadmium] which results in increased expression of MT1H mRNA (PMID 35301059)
- [Cadmium Chloride results in increased abundance of Cadmium] which results in increased expression of MT1HL1 mRNA (PMID 31738976)
- [Cadmium Chloride results in increased abundance of Cadmium] which results in increased expression of MT1IP mRNA (PMID 35301059)
- [Cadmium Chloride results in increased abundance of Cadmium] which results in increased expression of MT1L mRNA (PMID 31738976, 35301059)
- [Cadmium Chloride results in increased abundance of Cadmium] which results in increased expression of MT1M mRNA (PMID 29741670, 31738976, 35301059)
- Acetylcysteine inhibits the reaction [[Cadmium Chloride co-treated with sodium arsenite] results in increased expression of MT1X mRNA] (PMID 29408318)
- Acetylcysteine inhibits the reaction [Cadmium Chloride results in increased expression of MT1X mRNA] (PMID 20054154)
- [Cadmium Chloride co-treated with sodium arsenite] results in increased expression of MT1X mRNA (PMID 29408318)
- [Cadmium Chloride results in increased abundance of Cadmium] which results in increased expression of MT1X mRNA (PMID 29741670, 31738976, 35301059)
- [sodium arsenite co-treated with Cadmium Chloride co-treated with chromic oxide co-treated with chromous chloride co-treated with lead acetate] results in increased expression of MT1X mRNA (PMID 12634122)
- Acetylcysteine inhibits the reaction [Cadmium Chloride results in increased expression of MT2A mRNA] (PMID 9545559)
- Cadmium Chloride inhibits the reaction [Lipopolysaccharides results in increased expression of MT2A mRNA] (PMID 9138684)
- [Cadmium Chloride results in increased abundance of Cadmium] which results in increased expression of MT2A mRNA (PMID 31738976, 35301059)
- [Cadmium Chloride results in increased abundance of Cadmium] which results in increased expression of MT2A protein (PMID 33146651)
- [Ethinyl Estradiol co-treated with Cadmium Chloride] results in increased expression of MT2A mRNA (PMID 23135549)
- MT2A protein results in decreased susceptibility to Cadmium Chloride (PMID 16636651, 7729958)
- SLC11A2 protein affects the reaction [[Cadmium Chloride results in increased abundance of Cadmium] which results in increased expression of MT2A protein] (PMID 33146651)
- SLC39A14 protein affects the reaction [[Cadmium Chloride results in increased abundance of Cadmium] which results in increased expression of MT2A protein] (PMID 33146651)
- naringin inhibits the reaction [Cadmium Chloride results in increased expression of MT3 protein] (PMID 28422390)
- [sodium arsenite co-treated with Cadmium Chloride co-treated with chromic oxide co-treated with chromous chloride co-treated with lead acetate] results in increased expression of MT3 mRNA (PMID 12634122)
- 2-bromopalmitate inhibits the reaction [[Cadmium Chloride results in increased abundance of Cadmium] which results in increased palmitoylation of MTDH protein] (PMID 38195004)
- [Cadmium Chloride results in increased abundance of Cadmium] which results in increased palmitoylation of MTDH protein (PMID 38195004)
- Cadmium Chloride affects the phosphorylation of and affects the localization of MTF1 protein (PMID 24962574)
- Cadmium Chloride promotes the reaction [MTF1 protein binds to MTF1 promoter] (PMID 35027733, 35027733)
- Cadmium Chloride promotes the reaction [MTF1 protein binds to PPP2CA protein] (PMID 24962574)
- Cadmium Chloride promotes the reaction [MTF1 protein binds to SLC30A2 promoter] (PMID 35027733)
- Cadmium Chloride results in decreased phosphorylation of and affects the localization of MTF1 protein (PMID 35027733)
- [Cadmium Chloride results in increased abundance of Cadmium] which results in decreased expression of MTF1 mRNA (PMID 35301059)
- [Cadmium Chloride results in increased abundance of Cadmium] which results in increased expression of MTF1 mRNA (PMID 34352368)
- MTF1 protein mutant form inhibits the reaction [Cadmium Chloride promotes the reaction [MTF1 protein binds to MTF1 promoter]] (PMID 35027733, 35027733)
- MTF1 protein mutant form inhibits the reaction [Cadmium Chloride promotes the reaction [MTF1 protein binds to SLC30A2 promoter]] (PMID 35027733)
- PPP2CA protein affects the reaction [Cadmium Chloride affects the localization of MTF1 protein] (PMID 24962574)
- [Cadmium Chloride results in increased abundance of Cadmium] which results in increased expression of MTHFD1 mRNA (PMID 35301059)
- 3-methyladenine inhibits the reaction [[Cadmium Chloride results in increased abundance of Cadmium] which results in increased expression of MTOR protein] (PMID 36336208)
- 4,6-dimorpholino-N-(4-nitrophenyl)-1,3,5-triazin-2-amine inhibits the reaction [Cadmium Chloride results in decreased expression of and results in decreased phosphorylation of MTOR protein] (PMID 34619931)
- [Cadmium Chloride co-treated with TGFB1 protein] results in increased phosphorylation of MTOR protein (PMID 28342888)
- Cadmium Chloride results in decreased expression of and results in decreased phosphorylation of MTOR protein (PMID 34619931)
- [Cadmium Chloride results in increased abundance of Cadmium] which results in increased expression of MTOR protein (PMID 36336208)
- Sirolimus inhibits the reaction [[Cadmium Chloride results in increased abundance of Cadmium] which results in increased expression of MTOR protein] (PMID 36336208)
- [Cadmium Chloride results in increased abundance of Cadmium] which results in increased expression of MTRNR2L6 mRNA (PMID 35301059)
- [Cadmium Chloride results in increased abundance of Cadmium] which results in decreased expression of MTSS2 mRNA (PMID 35301059)
- 1,2-bis(2-aminophenoxy)ethane N,N,N',N'-tetraacetic acid acetoxymethyl ester inhibits the reaction [[Cadmium Chloride results in increased abundance of Cadmium] which results in increased expression of MTTP protein] (PMID 34516972)
- 2-aminoethoxydiphenyl borate inhibits the reaction [[Cadmium Chloride results in increased abundance of Cadmium] which results in increased expression of MTTP protein] (PMID 34516972)
- [Cadmium Chloride results in increased abundance of Cadmium] which results in increased expression of and results in increased stability of MTTP protein (PMID 34516972)
- CDN1163 inhibits the reaction [[Cadmium Chloride results in increased abundance of Cadmium] which results in increased expression of MTTP protein] (PMID 34516972)
- [Cadmium Chloride results in increased abundance of Cadmium] which results in increased expression of MTURN mRNA (PMID 35301059)
- [Cadmium Chloride results in increased abundance of Cadmium] which results in increased expression of MTUS2 protein (PMID 33040242)
- [Cadmium Chloride results in increased abundance of Cadmium] which results in increased expression of MTX3 mRNA (PMID 35301059)
- Cadmium Chloride results in decreased expression of and affects the secretion of MUC5AC protein (PMID 30572105)
- Cadmium Chloride results in increased expression of and affects the secretion of MUC5B protein (PMID 30572105)
- Cadmium Chloride results in increased expression of and results in increased secretion of MUC8 protein (PMID 26782637)
- SB 203580 inhibits the reaction [Cadmium Chloride results in increased expression of MUC8 mRNA] (PMID 26782637)
- TLR4 promotes the reaction [Cadmium Chloride results in increased expression of MUC8 mRNA] (PMID 26782637)
- U 0126 inhibits the reaction [Cadmium Chloride results in increased expression of MUC8 mRNA] (PMID 26782637)
- [Cadmium Chloride results in increased abundance of Cadmium] which results in decreased expression of MUCL3 mRNA (PMID 35301059)
- [Cadmium Chloride results in increased abundance of Cadmium] which results in increased expression of MVD mRNA (PMID 35301059)
- [Cadmium Chloride results in increased abundance of Cadmium] which results in increased expression of MVP protein (PMID 33040242)
- [Cadmium Chloride results in increased abundance of Cadmium] which results in decreased expression of MX2 mRNA (PMID 35301059)
- [Cadmium Chloride results in increased abundance of Cadmium] which results in increased expression of MXD1 mRNA (PMID 35301059)
- [Cadmium Chloride results in increased abundance of Cadmium] which results in decreased expression of MYADM mRNA (PMID 35301059)
- [4,4',4''-(4-propyl-((1)H)-pyrazole-1,3,5-triyl) tris-phenol co-treated with Cadmium Chloride] results in increased expression of MYC mRNA (PMID 20219890)
- [Cadmium Chloride co-treated with Fluorouracil] affects the expression of MYC protein (PMID 23941782)
- [Fluorouracil co-treated with Cadmium Chloride] affects the expression of MYC mRNA (PMID 23941782)
- Fulvestrant inhibits the reaction [Cadmium Chloride results in increased expression of MYC mRNA] (PMID 20219890)
- Fulvestrant inhibits the reaction [Cadmium Chloride results in increased expression of MYC protein] (PMID 20219890)
- [sodium arsenite co-treated with Cadmium Chloride co-treated with chromic oxide co-treated with chromous chloride co-treated with lead acetate] results in decreased expression of MYCN mRNA (PMID 12634122)
- [Cadmium Chloride results in increased abundance of Cadmium] which results in decreased expression of MYD88 mRNA (PMID 35301059)
- [Cadmium Chloride results in increased abundance of Cadmium] which results in decreased expression of MYDGF protein (PMID 33040242)
- [Cadmium Chloride results in increased abundance of Cadmium] which results in increased expression of MYDGF mRNA (PMID 35301059)
- [Cadmium Chloride results in increased abundance of Cadmium] which results in increased expression of MYEF2 mRNA (PMID 35301059)
- [Cadmium Chloride results in increased abundance of Cadmium] which results in increased expression of MYH1 mRNA (PMID 35301059)
- 2-bromopalmitate inhibits the reaction [[Cadmium Chloride results in increased abundance of Cadmium] which results in increased palmitoylation of MYH14 protein] (PMID 38195004)
- [Cadmium Chloride results in increased abundance of Cadmium] which results in increased palmitoylation of MYH14 protein (PMID 38195004)
- [Cadmium Chloride results in increased abundance of Cadmium] which results in decreased expression of MYH9 mRNA (PMID 35301059)
- [Cadmium Chloride results in increased abundance of Cadmium] which results in decreased expression of MYO15B mRNA (PMID 35301059)
- 2-bromopalmitate inhibits the reaction [[Cadmium Chloride results in increased abundance of Cadmium] which results in increased palmitoylation of MYO1B protein] (PMID 38195004)
- [Cadmium Chloride results in increased abundance of Cadmium] which results in increased expression of MYO1B mRNA (PMID 35301059)
- [Cadmium Chloride results in increased abundance of Cadmium] which results in increased palmitoylation of MYO1B protein (PMID 38195004)
- 2-bromopalmitate inhibits the reaction [[Cadmium Chloride results in increased abundance of Cadmium] which results in increased palmitoylation of MYO1C protein] (PMID 38195004)
- [Cadmium Chloride results in increased abundance of Cadmium] which results in increased palmitoylation of MYO1C protein (PMID 38195004)
- [Cadmium Chloride results in increased abundance of Cadmium] which results in increased expression of MYO1E mRNA (PMID 35301059)
- [Cadmium Chloride results in increased abundance of Cadmium] which results in increased expression of MYO9B mRNA (PMID 35301059)
- [Cadmium Chloride results in increased abundance of Cadmium] which results in decreased expression of MYOCD mRNA (PMID 35301059)
- [Cadmium Chloride results in increased abundance of Cadmium] which results in increased expression of MYOG mRNA (PMID 35301059)
- [Cadmium Chloride results in increased abundance of Cadmium] which results in increased expression of MYRIP mRNA (PMID 35301059)
- [Cadmium Chloride results in increased abundance of Cadmium] which results in decreased expression of N4BP1 mRNA (PMID 35301059)
- [Cadmium Chloride results in increased abundance of Cadmium] which results in increased expression of N4BP2 mRNA (PMID 35301059)
- [Cadmium Chloride results in increased abundance of Cadmium] which results in decreased expression of NAA60 mRNA (PMID 35301059)
- [Cadmium Chloride results in increased abundance of Cadmium] which results in decreased expression of NABP2 mRNA (PMID 35301059)
- 2-bromopalmitate inhibits the reaction [[Cadmium Chloride results in increased abundance of Cadmium] which results in increased palmitoylation of NACA protein] (PMID 38195004)
- [Cadmium Chloride results in increased abundance of Cadmium] which results in increased palmitoylation of NACA protein (PMID 38195004)
- [Cadmium Chloride results in increased abundance of Cadmium] which results in decreased expression of NADK mRNA (PMID 35301059)
- [Cadmium Chloride results in increased abundance of Cadmium] which results in increased expression of NALF1 mRNA (PMID 35301059)
- [Cadmium Chloride results in increased abundance of Cadmium] which results in increased expression of NAMPT mRNA (PMID 35301059)
- [Cadmium Chloride results in increased abundance of Cadmium] which results in increased expression of NANOG mRNA (PMID 36602393)
- 2-bromopalmitate inhibits the reaction [[Cadmium Chloride results in increased abundance of Cadmium] which results in increased palmitoylation of NAP1L1 protein] (PMID 38195004)
- [Cadmium Chloride results in increased abundance of Cadmium] which results in increased expression of NAP1L1 mRNA (PMID 35301059)
- [Cadmium Chloride results in increased abundance of Cadmium] which results in increased palmitoylation of NAP1L1 protein (PMID 38195004)
- Cadmium Chloride binds to and results in decreased activity of NAT1 protein (PMID 20810355)
- Cadmium Chloride binds to and results in decreased activity of NAT2 protein (PMID 20810355)
- [Cadmium Chloride results in increased abundance of Cadmium] which results in increased expression of NAT9 mRNA (PMID 35301059)
- [Cadmium Chloride results in increased abundance of Cadmium] which results in decreased expression of NAV1 mRNA (PMID 35301059)
- [Cadmium Chloride results in increased abundance of Cadmium] which results in increased expression of NBPF10 mRNA (PMID 35301059)
- [Cadmium Chloride results in increased abundance of Cadmium] which results in increased expression of NBPF12 mRNA (PMID 35301059)
- [Cadmium Chloride results in increased abundance of Cadmium] which results in increased expression of NBPF19 mRNA (PMID 35301059)
- [Cadmium Chloride results in increased abundance of Cadmium] which results in increased expression of NBPF26 mRNA (PMID 35301059)
- [Cadmium Chloride results in increased abundance of Cadmium] which results in increased expression of NBR1 mRNA (PMID 35301059)
- [Cadmium Chloride results in increased abundance of Cadmium] which results in increased expression of NCAM2 mRNA (PMID 35301059)
- [Cadmium Chloride results in increased abundance of Cadmium] which results in increased expression of NCBP2 mRNA (PMID 35301059)
- [Cadmium Chloride results in increased abundance of Cadmium] which results in decreased expression of NCCRP1 mRNA (PMID 35301059)
- [Cadmium Chloride results in increased abundance of Cadmium] which results in decreased expression of NCF4 mRNA (PMID 35301059)
- [Cadmium Chloride results in increased abundance of Cadmium] which results in decreased expression of NCK2 mRNA (PMID 35301059)
- 2-bromopalmitate inhibits the reaction [[Cadmium Chloride results in increased abundance of Cadmium] which results in increased palmitoylation of NCKAP1 protein] (PMID 38195004)
- [Cadmium Chloride results in increased abundance of Cadmium] which results in increased expression of NCKAP1 mRNA (PMID 35301059)
- [Cadmium Chloride results in increased abundance of Cadmium] which results in increased palmitoylation of NCKAP1 protein (PMID 38195004)
- 2-bromopalmitate inhibits the reaction [[Cadmium Chloride results in increased abundance of Cadmium] which results in increased palmitoylation of NCL protein] (PMID 38195004)
- [Cadmium Chloride results in increased abundance of Cadmium] which results in increased palmitoylation of NCL protein (PMID 38195004)
- 2-bromopalmitate inhibits the reaction [[Cadmium Chloride results in increased abundance of Cadmium] which results in increased palmitoylation of NCOA1 protein] (PMID 38195004)
- [Cadmium Chloride results in increased abundance of Cadmium] which results in increased palmitoylation of NCOA1 protein (PMID 38195004)
- Cadmium Chloride promotes the reaction [VDR protein binds to NCOA2 protein] (PMID 21229763)
- [Cadmium Chloride results in increased abundance of Cadmium] which results in decreased expression of NCOA6 mRNA (PMID 35301059)
- [Cadmium Chloride results in increased abundance of Cadmium] which results in decreased expression of NCOR2 mRNA (PMID 35301059)
- [Cadmium Chloride results in increased abundance of Cadmium] which results in decreased expression of NCR1 mRNA (PMID 35301059)
- [Cadmium Chloride results in increased abundance of Cadmium] which affects the expression of ND1 mRNA (PMID 35413622)
- [Cadmium Chloride results in increased abundance of Cadmium] which results in decreased expression of ND1 protein (PMID 34481905)
- [Cadmium Chloride results in increased abundance of Cadmium] which results in increased expression of ND2 mRNA (PMID 35413622)
- [Cadmium Chloride results in increased abundance of Cadmium] which results in increased expression of ND3 mRNA (PMID 35413622)
- [Cadmium Chloride results in increased abundance of Cadmium] which results in increased expression of ND4 mRNA (PMID 35413622)
- [Cadmium Chloride results in increased abundance of Cadmium] which results in increased expression of ND4L mRNA (PMID 35413622)
- [Cadmium Chloride results in increased abundance of Cadmium] which results in decreased expression of ND5 mRNA (PMID 36602393)
- [Cadmium Chloride results in increased abundance of Cadmium] which results in increased expression of ND5 mRNA (PMID 35413622)
- [Cadmium Chloride results in increased abundance of Cadmium] which results in increased expression of ND6 mRNA (PMID 35413622)
- [Cadmium Chloride results in increased abundance of Cadmium] which results in decreased expression of NDE1 mRNA (PMID 35301059)
- [Cadmium Chloride results in increased abundance of Cadmium] which results in decreased expression of NDEL1 mRNA (PMID 35301059)
- [Cadmium Chloride results in increased abundance of Cadmium] which results in increased expression of NDFIP2 mRNA (PMID 35301059)
- EMD 638683 inhibits the reaction [Cadmium Chloride results in increased phosphorylation of NDRG1 protein] (PMID 25128767)
- SGK1 mutant form inhibits the reaction [Cadmium Chloride results in increased phosphorylation of NDRG1 protein] (PMID 25128767)
- [Cadmium Chloride results in increased abundance of Cadmium] which results in decreased expression of NDRG3 mRNA (PMID 35301059)
- [Cadmium Chloride results in increased abundance of Cadmium] which results in decreased expression of NDRG4 mRNA (PMID 35301059)
- [Cadmium Chloride results in increased abundance of Cadmium] which results in decreased expression of NDST3 mRNA (PMID 35301059)
- [Cadmium Chloride results in increased abundance of Cadmium] which results in increased expression of NDUFA12 mRNA (PMID 35301059)
- [Cadmium Chloride results in increased abundance of Cadmium] which results in increased expression of NDUFA13 mRNA (PMID 35301059)
- [Cadmium Chloride results in increased abundance of Cadmium] which results in increased expression of NDUFA8 mRNA (PMID 35301059)
- [Cadmium Chloride results in increased abundance of Cadmium] which results in increased expression of NDUFAF4 mRNA (PMID 35301059)
- [Cadmium Chloride results in increased abundance of Cadmium] which results in increased expression of NDUFB1 mRNA (PMID 35301059)
- [Cadmium Chloride results in increased abundance of Cadmium] which results in increased expression of NDUFB11 mRNA (PMID 35301059)
- [Cadmium Chloride results in increased abundance of Cadmium] which results in increased expression of NDUFB2 mRNA (PMID 35301059)
- [Cadmium Chloride results in increased abundance of Cadmium] which results in increased expression of NDUFB7 mRNA (PMID 35301059)
- [Cadmium Chloride results in increased abundance of Cadmium] which results in increased expression of NDUFB8 mRNA (PMID 35301059)
- [Cadmium Chloride results in increased abundance of Cadmium] which results in increased expression of NDUFS1 mRNA (PMID 35301059)
- [Cadmium Chloride results in increased abundance of Cadmium] which results in increased expression of NDUFS5 mRNA (PMID 35301059)
- 2-bromopalmitate inhibits the reaction [[Cadmium Chloride results in increased abundance of Cadmium] which results in increased palmitoylation of NDUFS8 protein] (PMID 38195004)
- [Cadmium Chloride results in increased abundance of Cadmium] which results in increased palmitoylation of NDUFS8 protein (PMID 38195004)
- 2-bromopalmitate inhibits the reaction [[Cadmium Chloride results in increased abundance of Cadmium] which results in increased palmitoylation of NDUFV1 protein] (PMID 38195004)
- [Cadmium Chloride results in increased abundance of Cadmium] which results in increased palmitoylation of NDUFV1 protein (PMID 38195004)
- [Cadmium Chloride results in increased abundance of Cadmium] which results in decreased expression of NDUFV2 protein (PMID 33040242)
- [Cadmium Chloride results in increased abundance of Cadmium] which results in increased expression of NDUFV2 mRNA (PMID 35301059)
- [Cadmium Chloride results in increased abundance of Cadmium] which results in decreased expression of NEDD4L mRNA (PMID 35301059)
- [Cadmium Chloride results in increased abundance of Cadmium] which results in increased expression of NEFL mRNA (PMID 35301059)
- [Cadmium Chloride results in increased abundance of Cadmium] which results in decreased expression of NEIL1 mRNA (PMID 31390735)
- [Cadmium Chloride results in increased abundance of Cadmium] which results in decreased expression of NEIL1 protein (PMID 31390735)
- [Cadmium Chloride results in increased abundance of Cadmium] which results in increased expression of NEIL2 mRNA (PMID 35301059)
- [Cadmium Chloride results in increased abundance of Cadmium] which results in decreased expression of NEK3 mRNA (PMID 31738976)
- [Cadmium Chloride results in increased abundance of Cadmium] which results in increased expression of NEK7 mRNA (PMID 35301059)
- 2-bromopalmitate inhibits the reaction [[Cadmium Chloride results in increased abundance of Cadmium] which results in increased palmitoylation of NEK9 protein] (PMID 38195004)
- [Cadmium Chloride results in increased abundance of Cadmium] which results in increased expression of NEK9 mRNA (PMID 35301059)
- [Cadmium Chloride results in increased abundance of Cadmium] which results in increased palmitoylation of NEK9 protein (PMID 38195004)
- [Cadmium Chloride results in increased abundance of Cadmium] which results in increased expression of NENF mRNA (PMID 35301059)
- [Cadmium Chloride results in increased abundance of Cadmium] which results in decreased expression of NEUROG3 mRNA (PMID 35301059)
- NF2 protein affects the reaction [Cadmium Chloride results in increased expression of SLC30A2 mRNA] (PMID 35027733)
- [Cadmium Chloride results in increased abundance of Cadmium] which results in decreased expression of NFAT5 mRNA (PMID 35301059)
- [Cadmium Chloride results in increased abundance of Cadmium] which results in decreased expression of NFATC3 mRNA (PMID 35301059)
- Cadmium Chloride promotes the reaction [NFE2L2 protein binds to TXNRD1 promoter] (PMID 15521073)
- [Cadmium Chloride results in increased abundance of Cadmium] which results in decreased expression of NFE2L2 protein (PMID 30359721)
- [Cadmium Chloride results in increased abundance of Cadmium] which results in increased expression of NFE2L2 mRNA (PMID 34352368, 37325564)
- [Cadmium Chloride results in increased abundance of Cadmium] which results in increased expression of NFE2L2 protein (PMID 37325564)
- [Cadmium Chloride results in increased abundance of Cadmium] which results in increased ubiquitination of NFE2L2 protein (PMID 33040242)
- Cadmium Chloride results in increased expression of and affects the localization of NFE2L2 protein (PMID 28229933, 35122928)
- diacetyldichlorofluorescein inhibits the reaction [Cadmium Chloride affects the localization of NFE2L2 protein] (PMID 16959797)
- NFE2L2 protein affects the reaction [Cadmium Chloride results in increased expression of SNAI1 protein] (PMID 28302721)
- Ro 31-7549 inhibits the reaction [Cadmium Chloride affects the localization of NFE2L2 protein] (PMID 21787730)
- rottlerin inhibits the reaction [Cadmium Chloride affects the localization of NFE2L2 protein] (PMID 21787730)
